Automatic matches of the figure's words to Homo sapiens gene names (unchecked): TYK2, JAK1, JAK2

Caption: Functional analysis of the network containing validated segregating variants. The network was algorithmically constructed using Ingenuity Pathway Analysis (IPA) software based on the functional and biological connectivity of genes (a). The network is graphically represented as nodes (genes) and edges (the biological relationship between genes). Red nodes represent genes containing identified variants; others (empty nodes) are those that IPA automatically includes because they are biologically linked to the studied genes based on evidence in the literature. This is the only network that was generated by the software (score 59, n = 22 associated genes). UBC,AKT,CTNNB1 and NFKB are central nodes computed by the software (cyan colour). We overlaid onto this network previously published expression data obtained from IgAN patients and found that differently expressed genes and complexes were included in this network (ABHD2, CTNNB1, CTNNβ‐LEF1, DFFA, HNRNPA1, JADE1, KRTCAP2, LDLRAP1, let‐7, MS4A4A, NR3C1, SETD5, TCF4‐CTNNβ, TPRA1, Ube2‐ubiquitin, UBE2G1 and Ubiquitin; grey shaded symbols). The most representative canonical pathways associated with the uploaded genes are mainly involved in innate and adaptive immunity (b). The glucocorticoid receptor gene (NR3C1) is the target of steroid therapy (prednisone and methylprednisolone) routinely used in IgAN treatment (a). The upstream regulator analysis identified NR3C1 as a transcriptional regulator that explains the observed gene expression changes in differently expressed genes in peripheral blood cells (c, P = 9.46 × 10−6), during the acute phase of the disease (d, P = 2.03 × 10−7) and in monocytes isolated from IgAN patients (e, P = 1.88 × 10−4).
Paper: Multiple rare genetic variants co‐segregating with familial IgA nephropathy all act within a single immune‐related network. S. N. Cox, et al. J Intern Med. 2017 Feb;281(2):189-205. PMC5297991, F3
Pathway figure: Functional analysis of the network containing validated segregating variants
